SBML model, repository NIB-SI/skm-pss-adapters: output-no-genes (part 6 of 8)

425. rx00431 (biochemical reaction): MVA => 5-phosphomevalonate
   modifier: MVK[AT5G27450] [cytoplasm] (s_MVK_cyt_pa)
   note:Recombinant MVK, mutated versions of MVK, and control proteins were reacted with MVA and ATP, then their enzymatic activity was analyzed using ultra-performance liquid chromatography (UPLC).
426. rx00144: ERF104[AT5G61600] [cytoplasm] (s_ERF104_cyt_p) => ERF104[AT5G61600] [cytoplasm] (s_ERF104_cyt_pa)
   modifier: MPK3,6[AT2G43790,AT3G45640] [cytoplasm] (s_MPK36_cyt_pa)
427. rx00804: (nothing) => MPK3,6[AT2G43790,AT3G45640] [cytoplasm] (s_MPK36_cyt_p)
   modifier: CBP60G[AT5G26920] [cytoplasm]
   note:Among the candidate target genes of SARD1 identified by ChIP-seq, eight genes including BAK1, BKK1, AGB1, BIK1, MEKK1, MKK4, MPK3 and CPK4 (Table 1) were previously shown to encode positive regulators of PTI . Binding of SARD1 to the promoter regions of these genes was further confirmed by ChIP-PCR. In addition, CBP60g is also targeted to the promoter regions of these genes
428. rx00805: (nothing) => CDPK[AT1G35670,AT2G17290,AT3G10660,AT4G09570,AT4G35310,AT5G04870,SOTUB12G031760.1.1] [cytoplasm] (s_CDPK_cyt_p)
   modifier: CBP60G[AT5G26920] [cytoplasm]
   note:Among the candidate target genes of SARD1 identified by ChIP-seq, eight genes including BAK1, BKK1, AGB1, BIK1, MEKK1, MKK4, MPK3 and CPK4 (Table 1) were previously shown to encode positive regulators of PTI . Binding of SARD1 to the promoter regions of these genes was further confirmed by ChIP-PCR. In addition, CBP60g is also targeted to the promoter regions of these genes
429. rx00806: (nothing) => PUB13[AT3G46510]
   modifier: SARD1[AT1G73805] [cytoplasm]
   note:Binding of SARD1 to the promoter regions of PUB13, WRKY40, WRKY60, NUDT6, NUDT7, MLO2, BON1, BAP1 and BAP2 was confirmed by ChIP-PCR analysis
430. rx00580: HEN1[AT4G20910] [cytoplasm] (s_HEN1_cyt_pa) => HEN1[AT4G20910] [cytoplasm] (s_HEN1_cyt_p)
   modifier: HC-Pro [cytoplasm] (s_HCPro_cyt_pa)
   note:Here, we demonstrated that recombinant Zucchini yellow mosaic virus (ZYMV) HC-Pro inhibited the methyltransferase activity of HEN1 in vitro
431. rx00194 (non-covalent binding): Ca2+ [cytoplasm] + CRT[AT1G08450,AT1G09210,AT1G56340] [cytoplasm] (s_CRT_cyt_pa) => CRT|Ca2+
432. rx00807: (nothing) => WRKY40[AT1G80840]
   modifier: SARD1[AT1G73805] [cytoplasm]
   note:Binding of SARD1 to the promoter regions of PUB13, WRKY40, WRKY60, NUDT6, NUDT7, MLO2, BON1, BAP1 and BAP2 was confirmed by ChIP-PCR analysis
433. rx00197: SAMS[AT1G02500,AT2G36880,AT3G17390,AT4G01850] [endoplasmic reticulum] (s_SAMS_er_pa) => SAMS[AT1G02500,AT2G36880,AT3G17390,AT4G01850] [endoplasmic reticulum] (s_SAMS_er_p)
   modifier: HC-Pro [cytoplasm] (s_HCPro_cyt_pa)
   note:Collectively, our results suggest that, during potyvirus infection, HCPro acts together with other viral proteins to inhibit SAM synthesis, one of the most critical steps in the methionine cycle. [...] In potyvirus-infected cells, HCPro acts together with other viral proteins to locally inhibit SAMS and SAHH.
434. rx00808: (nothing) => WRKY60[AT2G25000]
   modifier: SARD1[AT1G73805] [cytoplasm]
   note:Binding of SARD1 to the promoter regions of PUB13, WRKY40, WRKY60, NUDT6, NUDT7, MLO2, BON1, BAP1 and BAP2 was confirmed by ChIP-PCR analysis
435. rx00198: SAHH[AT3G23810] [endoplasmic reticulum] (s_SAHH_er_pa) => SAHH[AT3G23810] [endoplasmic reticulum] (s_SAHH_er_p)
   modifier: HC-Pro [cytoplasm] (s_HCPro_cyt_pa)
   note:Collectively, our results suggest that, during potyvirus infection, HCPro acts together with other viral proteins to inhibit SAM synthesis, one of the most critical steps in the methionine cycle. [...] In potyvirus-infected cells, HCPro acts together with other viral proteins to locally inhibit SAMS and SAHH.
436. rx00053 (non-covalent binding): SGT1[AT4G11260,AT4G23570] [cytoplasm] (s_SGT1_cyt_p) + RAR1[AT5G51700] + HSP90[AT2G04030,AT3G07770,AT4G24190,AT5G52640,AT5G56000,AT5G56010,AT5G56030] => HSP90|RAR1|SGT1
437. rx00432: MYC2[AT1G32640] [nucleus] (s_MYC2_nuc_pa) => MYC2[AT1G32640] [nucleus] (s_MYC2_nuc_p)
   modifier: NPR1[AT1G64280] [cytoplasm] (s_NPR1_cyt_pa)
   note:NPR1 suppresses JA-responsive genes by forming a repressor complex with MYC activators at G-box motifs, which prevents MYC2-mediated recruitment of Mediator [and shown to negate the transcriptional activator activity of MYC2].
438. rx00433: (nothing) => ICS[AT1G18870,AT1G74710]
   modifier: TCP8[AT1G58100]
   note:The binding of TCP8 to this site was confirmed by in vitro and in vivo assays. Expression patterns of TCP8 and its corresponding gene TCP9 largely overlapped with ICS1 under pathogen attack. A significant reduction in the expression of ICS1 during immune responses was observed in the tcp8 tcp9 double mutant.
439. rx00434 (biochemical reaction): IAA-Ala => IAA [cytoplasm]
   modifier: IAR[AT1G51760,AT1G68100]
   note:Several enzymes hydrolyse IAA–amino acid conjugates to free IAA: IAA–LEUCINE RESISTANT1 (ILR1; Bartel and Fink, 1995), ILR1 homologues, ILR1-LIKE1 (ILL1), ILL2 (Bartel and Fink, 1995; LeClere et al., 2002), IAA–ALANINE RESISTANT3 (IAR3), ILL3, and ILL5 (Davies et al., 1999).
440. rx00413 (biochemical reaction): Trp => IPA
   modifier: TAA1[AT1G70560]
   note:The first step is the removal of the amino group by the TAA family of aminotransferases to produce IPA.
441. rx00809: (nothing) => NUDT6[AT2G04450]
   modifier: SARD1[AT1G73805] [cytoplasm]
   note:Binding of SARD1 to the promoter regions of PUB13, WRKY40, WRKY60, NUDT6, NUDT7, MLO2, BON1, BAP1 and BAP2 was confirmed by ChIP-PCR analysis
442. rx00529 (non-covalent binding): BRI1[AT4G39400] [cytoplasm] (s_BRI1_cyt_p) + BAK1[AT4G33430] => BAK1|BRI1
   modifier: Brassinolide
   note:Direct binding of brassinolide (BL) [...] to the extracellular domain of BRI1 [...] enhances kinase activity and the affinity of BRI1 for BAK1, its proposed coreceptor
443. rx00414 (biochemical reaction): IPA => IAA [cytoplasm]
   modifier: YUC[AT1G04180,AT4G13260,AT4G28720]
   note:The second step is the oxidative decarboxylation of IPA catalyzed by the YUC family of flavin-containing monooxygenases to generate IAA, CO2 and water.
444. rx00810: (nothing) => NUDT7[AT4G12720]
   modifier: SARD1[AT1G73805] [cytoplasm]
   note:Binding of SARD1 to the promoter regions of PUB13, WRKY40, WRKY60, NUDT6, NUDT7, MLO2, BON1, BAP1 and BAP2 was confirmed by ChIP-PCR analysis
445. rx00415 (biochemical reaction): Trp => IAOx
   modifier: CYP79B2[AT4G39950]
   note:Trp is oxidized into indole-3-acetaloxime (IAOx) by the Cytochrome P450 CYP79B2/B3
446. rx00416 (biochemical reaction): IAOx => IAOx N-oxide
   modifier: CYP83B1[AT4G31500]
   note:IAOx is a substrate for another P450, CYP83B1, which is also called SUPERROOT2 (SUR2).
447. rx00811: (nothing) => MLO2[AT1G11310]
   modifier: SARD1[AT1G73805] [cytoplasm]
   note:Binding of SARD1 to the promoter regions of PUB13, WRKY40, WRKY60, NUDT6, NUDT7, MLO2, BON1, BAP1 and BAP2 was confirmed by ChIP-PCR analysis
448. rx00417 (biochemical reaction): IAN => IAA [cytoplasm]
   modifier: NIT1[AT3G44310]
   note:Auxin biosynthesis from IAN might involve nitrilases (NIT 1-4)but that process is not well understood yet.
449. rx00418 (biochemical reaction): IAM => IAA [cytoplasm]
   modifier: AMI1[AT1G08980]
   note:several other compounds including Indole-3-acetonitrile and Indole-3-acetamide have also been proposed as intermediates in auxin biosynthesis
450. rx00435: MVK[AT5G27450] [cytoplasm] (s_MVK_cyt_p) => MVK[AT5G27450] [cytoplasm] (s_MVK_cyt_pa)
   modifier: LECRK19[AT5G60300] [cytoplasm] (s_LECRK19_cyt_pa)
   note:Recombinant MVK protein was incubated with the purified P2K1-KD and P2K1-1-KD and assayed for phosphorylation by radiolabeling with γ-[32 P]-ATP.
451. rx00812: (nothing) => BON1[AT5G61900]
   modifier: SARD1[AT1G73805] [cytoplasm]
   note:Binding of SARD1 to the promoter regions of PUB13, WRKY40, WRKY60, NUDT6, NUDT7, MLO2, BON1, BAP1 and BAP2 was confirmed by ChIP-PCR analysis
452. rx00436: (nothing) => ERF1[AT3G23240,AT4G17500,SOTUB12G018730.1.1] [cytoplasm] (s_ERF1_cyt_p)
   modifier: ORA59[AT1G06160] [nucleus] (s_ORA59_nuc_pa)
   note:Gene expression, VIGS, and ChIP analysis led to the identification of direct target genes of ORA59, ERF1, ROF2/FKBP65, UTR1, BGLU30/DIN2 as ACC-responsive genes, and CYP81F4, DR4, and ERF016 as MeJA-responsive genes.
453. rx00437 (non-covalent binding): SARD1[AT1G73805] [nucleus] + TCP8[AT1G58100] => SARD1|TCP8
   note:We also detected strong interactions between TCP8 and SAR deficient 1 (SARD1), WRKY family transcription factor 28 (WRKY28), NAC (NAM/ATAF1,ATAF2/CUC2) family transcription factor 019 (NAC019)
454. rx00813: (nothing) => BAP1[AT3G61190]
   modifier: SARD1[AT1G73805] [cytoplasm]
   note:Binding of SARD1 to the promoter regions of PUB13, WRKY40, WRKY60, NUDT6, NUDT7, MLO2, BON1, BAP1 and BAP2 was confirmed by ChIP-PCR analysis
455. rx00438 (non-covalent binding): TCP8[AT1G58100] + WRKY28[AT4G18170] [nucleus] (s_WRKY28_nuc_p) => TCP8|WRKY28
   note:We also detected strong interactions between TCP8 and SAR deficient 1 (SARD1), WRKY family transcription factor 28 (WRKY28), NAC (NAM/ATAF1,ATAF2/CUC2) family transcription factor 019 (NAC019)
456. rx00814: (nothing) => BAP2[AT2G45760]
   modifier: SARD1[AT1G73805] [cytoplasm]
   note:Binding of SARD1 to the promoter regions of PUB13, WRKY40, WRKY60, NUDT6, NUDT7, MLO2, BON1, BAP1 and BAP2 was confirmed by ChIP-PCR analysis
457. rx00748: (nothing) => NCED[AT1G30100,AT1G78390,AT3G14440,AT3G24220,AT4G18350,AT4G19170] [cytoplasm] (s_NCED_cyt_p)
   modifier: NGA1[AT2G46870]
   note:NGA1 is a transcriptional activator of NCED3
458. rx00815: (nothing) => PUB13[AT3G46510]
   modifier: SARD1[AT1G73805] [cytoplasm]
   note:Binding of SARD1 to the promoter regions of PUB13, WRKY40, WRKY60, NUDT6, NUDT7, MLO2, BON1, BAP1 and BAP2 was confirmed by ChIP-PCR analysis. In addition, CBP60g was also found to target the promoter regions of these nine genes.
459. rx00816: (nothing) => WRKY40[AT1G80840]
   modifier: SARD1[AT1G73805] [cytoplasm]
   note:Binding of SARD1 to the promoter regions of PUB13, WRKY40, WRKY60, NUDT6, NUDT7, MLO2, BON1, BAP1 and BAP2 was confirmed by ChIP-PCR analysis. In addition, CBP60g was also found to target the promoter regions of these nine genes.
460. rx00817: (nothing) => NUDT6[AT2G04450]
   modifier: CBP60G[AT5G26920] [cytoplasm]
   note:Binding of SARD1 to the promoter regions of PUB13, WRKY40, WRKY60, NUDT6, NUDT7, MLO2, BON1, BAP1 and BAP2 was confirmed by ChIP-PCR analysis. In addition, CBP60g was also found to target the promoter regions of these nine genes.
461. rx00818: (nothing) => PUB13[AT3G46510]
   modifier: CBP60G[AT5G26920] [cytoplasm]
   note:Binding of SARD1 to the promoter regions of PUB13, WRKY40, WRKY60, NUDT6, NUDT7, MLO2, BON1, BAP1 and BAP2 was confirmed by ChIP-PCR analysis. In addition, CBP60g was also found to target the promoter regions of these nine genes.
462. rx00749 (biochemical reaction): ABA-GE => ABA [apoplast]
   modifier: BGLU18[AT1G52400] [endoplasmic reticulum]
   KEGG r09723
   note:β-glucosidase homolog AtBG1 generates ABA from ABA-GE
463. rx00819: (nothing) => WRKY40[AT1G80840]
   modifier: CBP60G[AT5G26920] [cytoplasm]
   note:Binding of SARD1 to the promoter regions of PUB13, WRKY40, WRKY60, NUDT6, NUDT7, MLO2, BON1, BAP1 and BAP2 was confirmed by ChIP-PCR analysis. In addition, CBP60g was also found to target the promoter regions of these nine genes.
464. rx00750: BGLU18[AT1G52400] [cytoplasm] (s_BGLU18_cyt_p) => BGLU18[AT1G52400] [cytoplasm] (s_BGLU18_cyt_pa)
   modifier: Drought
   note:AtBG1 enzymatic activity was activated 4-fold by dehydration
465. rx00820: (nothing) => WRKY60[AT2G25000]
   modifier: CBP60G[AT5G26920] [cytoplasm]
   note:Binding of SARD1 to the promoter regions of PUB13, WRKY40, WRKY60, NUDT6, NUDT7, MLO2, BON1, BAP1 and BAP2 was confirmed by ChIP-PCR analysis. In addition, CBP60g was also found to target the promoter regions of these nine genes.
466. rx00821: (nothing) => NUDT7[AT4G12720]
   modifier: CBP60G[AT5G26920] [cytoplasm]
   note:Binding of SARD1 to the promoter regions of PUB13, WRKY40, WRKY60, NUDT6, NUDT7, MLO2, BON1, BAP1 and BAP2 was confirmed by ChIP-PCR analysis. In addition, CBP60g was also found to target the promoter regions of these nine genes.
467. rx00822: (nothing) => MLO2[AT1G11310]
   modifier: CBP60G[AT5G26920] [cytoplasm]
   note:Binding of SARD1 to the promoter regions of PUB13, WRKY40, WRKY60, NUDT6, NUDT7, MLO2, BON1, BAP1 and BAP2 was confirmed by ChIP-PCR analysis. In addition, CBP60g was also found to target the promoter regions of these nine genes.
468. rx00823: (nothing) => BON1[AT5G61900]
   modifier: CBP60G[AT5G26920] [cytoplasm]
   note:Binding of SARD1 to the promoter regions of PUB13, WRKY40, WRKY60, NUDT6, NUDT7, MLO2, BON1, BAP1 and BAP2 was confirmed by ChIP-PCR analysis. In addition, CBP60g was also found to target the promoter regions of these nine genes.
469. rx00751 (biochemical reaction): ABA [cytoplasm] => 8′ OH-ABA
   modifier: CYP707A3[AT5G45340]
   KEGG r07202
   note:CYP707A1 to A4, one of the cytochrome P450 family in Arabidopsis, as the enzyme responsible for catalysing ABA 8′-hydroxylation
470. rx00824: (nothing) => BAP1[AT3G61190]
   modifier: CBP60G[AT5G26920] [cytoplasm]
   note:Binding of SARD1 to the promoter regions of PUB13, WRKY40, WRKY60, NUDT6, NUDT7, MLO2, BON1, BAP1 and BAP2 was confirmed by ChIP-PCR analysis. In addition, CBP60g was also found to target the promoter regions of these nine genes.
471. rx00673 (non-covalent binding): PR5[AT1G75040] [cytoplasm] (s_PR5_cyt_p) + VPg [cytoplasm] (s_VPg_cyt_p) => PR5|VPg
   note:To gain insights about the interaction between potyviral NIa and the host cell during infection, we constructed Tobacco etch virus (TEV, genus Potyvirus) infectious clones in which the VPg or the NIaPro domains of NIa were tagged with the affinity polypeptide Twin-Strep-tag and identified the host proteins targeted by the viral proteins by affinity purification followed by mass spectrometry analysis (AP-MS).
472. rx00666 (non-covalent binding): PSB33[AT1G71500] + VPg [cytoplasm] (s_VPg_cyt_p) => PSB33|VPg
   note:To gain insights about the interaction between potyviral NIa and the host cell during infection, we constructed Tobacco etch virus (TEV, genus Potyvirus) infectious clones in which the VPg or the NIaPro domains of NIa were tagged with the affinity polypeptide Twin-Strep-tag and identified the host proteins targeted by the viral proteins by affinity purification followed by mass spectrometry analysis (AP-MS).
473. rx00199 (non-covalent binding): HC-Pro [cytoplasm] (s_HCPro_cyt_p) + AGO1[AT1G48410] [cytoplasm] (s_AGO1_cyt_pa) => AGO1,5,7,10|HC-Pro
   note:[...] we demonstrated that HCPro and AGO1 [...] interact with each other [...] in planta. These results [...] suggest the possibility that HCPro acts as an RNA silencing suppressor.
474. rx00619 (degradation): VPg [cytoplasm] (s_VPg_cyt_p) => (nothing)
   modifier: PUB15[AT5G42340]
   note:we followed a high-throughput yeast two-hybrid screening to identify 378 novel virus-host protein-protein interactions between Turnip mosaic virus (TuMV)
475. rx00825: (nothing) => BAP2[AT2G45760]
   modifier: CBP60G[AT5G26920] [cytoplasm]
   note:Binding of SARD1 to the promoter regions of PUB13, WRKY40, WRKY60, NUDT6, NUDT7, MLO2, BON1, BAP1 and BAP2 was confirmed by ChIP-PCR analysis. In addition, CBP60g was also found to target the promoter regions of these nine genes.
476. rx00752 (biochemical reaction): 8′ OH-ABA => Phaseic acid
   KEGG r07576
   note:8'-hydroxy ABA cyclizes spontaneously (and/or enzymatically) to form PA
477. rx00054 (non-covalent binding): EDS1|PAD4 + SAGs[AT5G14930,AT5G45890] [nucleus] (s_SAGs_nuc_p) => EDS1|PAD4|SAG
478. rx00515 (biochemical reaction): IsoChor-9-Glu => SA [cytoplasm] + N-pyruvoyl-L-Glu
   modifier: EPS1[AT5G67160]
   note:EPS1, a BAHD acyltransferase-family protein, ..... produces SA from the isochorismoyl-glutamate A substrate
479. rx00826: PHYB[AT2G18790] [cytoplasm] (s_PHYB_cyt_pa) => PHYB[AT2G18790] [cytoplasm] (s_PHYB_cyt_p)
   modifier: Heat
   note:Warm temperatures facilitate the conversion of phyB from Pfr to the inactive Pr form, a process termed thermal reversion, which derepresses PIF4 and increases thermoresponsive genes expression
480. rx00753 (biochemical reaction): Phaseic acid => DPA
   modifier: PAR[unknown]
   KEGG r07577
   note:-
481. rx00215 (non-covalent binding): HC-Pro [cytoplasm] (s_HCPro_cyt_p) + CRT[AT1G08450,AT1G09210,AT1G56340] [cytoplasm] (s_CRT_cyt_pa) => CRT|HC-Pro
482. rx00827 (non-covalent binding): HSP90[AT2G04030,AT3G07770,AT4G24190,AT5G52640,AT5G56000,AT5G56010,AT5G56030] + FKBP62[AT3G25230] => FKBP62|HSP90.1
   modifier: HSF[AT2G26150] [cytoplasm] (s_HSF_cyt_pa)
   note:ROF1 binds heat shock proteins HSP90.1
483. rx00516 (biochemical reaction): IsoChor-9-Glu => SA [cytoplasm] + N-pyruvoyl-L-Glu
   note: isochorismate-9-glutamate,...spontaneously decomposes into SA and 2-hydroxy-acryloyl-N-glutamate
484. rx00623 (non-covalent binding): VPg [cytoplasm] (s_VPg_cyt_p) + PAB8[AT1G49760] => PABP8|VPg
   note:In addition, both VPg and NIb interact with the poly(A)-binding proteins PABP2 (At4g34110), PABP4 (At2g23350), and PABP8 (At1g49760).
485. rx00828 (non-covalent binding): CIPK23[AT1G30270] + CBL1[AT4G17615] => CBL1|CIPK23
   note:In these BiFC assays, both CBL1–CIPK23 and CBL9–CIPK23 complexes were localized to the plasma membrane, as indicated by the production of fluorescence upon protein–protein interaction
486. rx00568: OSCA1[AT4G04340] [cytoplasm] (s_OSCA1_cyt_p) => OSCA1[AT4G04340] [cytoplasm] (s_OSCA1_cyt_pa)
   modifier: Drought
   note:REDUCED HYPEROSMOLALITY-INDUCED [Ca2+]cyt INCREASE 1 (OSCA1), a potential osmosensor is involved in hyperosmotic stress-induced [Ca2+]cyt increases
487. rx00829 (non-covalent binding): CIPK23[AT1G30270] + CBL9[AT5G47100] => CBL9|CIPK23
   note:In these BiFC assays, both CBL1–CIPK23 and CBL9–CIPK23 complexes were localized to the plasma membrane, as indicated by the production of fluorescence upon protein–protein interaction
488. rx00569: AREB/ABF[AT1G45249,AT1G49720,AT3G19290,AT4G34000] [cytoplasm] (s_AREBABF_cyt_p) => AREB/ABF[AT1G45249,AT1G49720,AT3G19290,AT4G34000] [cytoplasm] (s_AREBABF_cyt_pa)
   modifier: SNRK2[AT1G10940,AT1G78290,AT4G33950,SOTUB02G032470.1.1] [cytoplasm] (s_SNRK2_cyt_pa)
   note:Under osmotic stress conditions such as drought and high salinity, the plant hormone abscisic acid (ABA) plays important roles in stress-responsive gene expression mainly through three bZIP transcription factors, AREB1/ABF2, AREB2/ABF4 and ABF3, which are activated by SNF1-related kinase 2s (SnRK2s) such as SRK2D/SnRK2.2, SRK2E/SnRK2.6 and SRK2I/SnRK2.3 (SRK2D/E/I).Here, we report that ABF1 is a functional homolog of AREB1, AREB2, and ABF3 in ABA-dependent gene expression from a comparative analysis between the areb1 areb2 abf3 abf1 and areb1 areb2 abf3 mutants. Therefore, in the presence of ABA, SnRK2 can phosphorylate its downstream targets, the ABA-responsive element (ABRE)-binding factors (ABFs) (i.e., ABF1, ABF2, ABF3, and ABF4)---nature ref 65
489. rx00830 (non-covalent binding): AREB/ABF[AT1G45249,AT1G49720,AT3G19290,AT4G34000] [nucleus] + IDD14[AT1G68130] [nucleus] => ABF1|IDD14
   note:IDD14 physically interacts with ABF family proteins
490. rx00831 (non-covalent binding): AREB/ABF[AT1G45249,AT1G49720,AT3G19290,AT4G34000] [nucleus] + IDD14[AT1G68130] [nucleus] => ABF2|IDD14
   note:IDD14 physically interacts with ABF family proteins
491. rx00832 (non-covalent binding): IDD14[AT1G68130] [nucleolus] + AREB/ABF[AT1G45249,AT1G49720,AT3G19290,AT4G34000] [nucleus] => ABF3|IDD14
   note:IDD14 physically interacts with ABF family proteins
492. rx00639 (non-covalent binding): NIa-Pro + VPg [cytoplasm] (s_VPg_cyt_p) => NIa-Pro|VPg
   note:In the present study, experiments were carried out to detect protein–protein interactions of the PPV proteins in Nicotiana benthamiana cells.
493. rx00518: ARF[AT1G19850,AT2G33860,AT5G60450,AT5G62000] [nucleus] (s_ARF_nuc_pa) => ARF[AT1G19850,AT2G33860,AT5G60450,AT5G62000] [nucleus] (s_ARF_nuc_p)
   modifier: AUX/IAA[AT1G04100,AT1G04240,AT1G04250,AT1G04550,AT1G15050,AT1G15580,AT1G51950,AT1G52830,AT1G80390,AT2G01200,AT2G22670,AT2G33310,AT2G46990,AT3G04730,AT3G15540,AT3G16500,AT3G17600,AT3G23030,AT3G23050,AT3G62100,AT4G14550,AT4G14560,AT4G28640,AT4G29080,AT4G32280,AT5G25890,AT5G43700,AT5G57420,AT5G65670]
   note:"Aux/IAA protein blocks ARF-mediated activation of AuxRE-containing promoters"
494. rx00234: GST[AT1G02920,AT1G02930,AT1G17170,AT2G02930,AT2G47730,AT4G02520] [cytoplasm] (s_GST_cyt_pa) => GST[AT1G02920,AT1G02930,AT1G17170,AT2G02930,AT2G47730,AT4G02520] [cytoplasm] (s_GST_cyt_p)
   modifier: SA [cytoplasm]
495. rx00833 (non-covalent binding): IDD14[AT1G68130] [nucleus] + AREB/ABF[AT1G45249,AT1G49720,AT3G19290,AT4G34000] [nucleus] => ABF4|IDD14
   note:IDD14 physically interacts with ABF family proteins
496. rx00640 (non-covalent binding): VPg [cytoplasm] (s_VPg_cyt_p) + NIb => NIb|VPg
   note:In the present study, experiments were carried out to detect protein–protein interactions of the PPV proteins in Nicotiana benthamiana cells.
497. rx00624 (biochemical reaction): phospholipids [cytoplasm] => PA
   modifier: PLDALPHA1[AT3G15730]
   note:PLD hydrolyzes phospholipids at the terminal phosphoesteric bond, generating phosphatidic acid (PA)
498. rx00834: ERF-VII[AT1G53910,AT1G72360,AT2G47520,AT3G14230,AT3G16770] [cytoplasm] (s_ERFVII_cyt_p) => ERF-VII[AT1G53910,AT1G72360,AT2G47520,AT3G14230,AT3G16770] [cytoplasm] (s_ERFVII_cyt_pa)
   modifier: MPK3,6[AT2G43790,AT3G45640] [cytoplasm] (s_MPK36_cyt_pa)
   note:AtERF72 was strongly phosphorylated by AtMPK6
499. rx00641 (non-covalent binding): VPg [cytoplasm] (s_VPg_cyt_p) + CP [cytoplasm] (s_CP_cyt_p) => CP|VPg
   note:In the present study, experiments were carried out to detect protein–protein interactions of the PPV proteins in Nicotiana benthamiana cells.
500. rx00237 (non-covalent binding): BAK1[AT4G33430] + FLS2[AT5G46330] + flg22 => BAK1|FLS2|flg22
501. rx00835 (non-covalent binding): HSFA1d[AT1G32330] + PIF4[AT2G43010] => HSFA1d|PIF4
   note:HSFA1s interact with PIF4 and stabilize PIF4 through interfering with the interaction between PIF4 and photoactivated phyB under warm daytime temperatures.
502. rx00094 (non-covalent binding): NPR1[AT1G64280] [cytoplasm] (s_NPR1_cyt_p) => NPR1|NPR1
   modifier: GSNO[AT5G43940]
503. rx00642 (biochemical reaction): cZ => cZ-ribotide
   modifier: APT[AT1G27450,AT1G80050,AT4G12440,AT4G22570,AT5G11160]
   note:In this study, we provide multiple lines of evidence to verify that the APRT (Adenine phosphoribosyltransferase) family proteins, particularly APT1, catalyze the conversion from CK bases to nucleotides, which functions in the opposite way to LONELY GUY (LOG) enzymes.
504. rx00242 (non-covalent binding): WRKY33[AT2G38470] [nucleus] (s_WRKY33_nuc_p) + MKS1[AT3G18690] => MKS1|WRKY33
505. rx00214 (non-covalent binding): CI [cytoplasm] (s_CI_cyt_p) + PSAK[AT1G30380] => CI|PSAK
506. rx00836: PHYA[AT1G09570] [cytoplasm] (s_PHYA_cyt_p) => PHYA[AT1G09570] [cytoplasm] (s_PHYA_cyt_pa)
   modifier: red light
   KEGG map04712
   note:/
507. rx00676 (non-covalent binding): VPg [cytoplasm] (s_VPg_cyt_p) + BAS1[AT3G11630] => BAS1|VPg
   note:To gain insights about the interaction between potyviral NIa and the host cell during infection, we constructed Tobacco etch virus (TEV, genus Potyvirus) infectious clones in which the VPg or the NIaPro domains of NIa were tagged with the affinity polypeptide Twin-Strep-tag and identified the host proteins targeted by the viral proteins by affinity purification followed by mass spectrometry analysis (AP-MS).
508. rx00625: MPK4,5[AT1G51660,AT3G21220] [cytoplasm] (s_MPK45_cyt_p) => MPK4,5[AT1G51660,AT3G21220] [cytoplasm] (s_MPK45_cyt_pa)
   modifier: MAPKKK8[AT4G08500] [cytoplasm] (s_MAPKKK8_cyt_pa)
   note:MKK5 was specifically activated by constitutively active MEKK1 (ΔMEKK1)
509. rx00837: PHYB[AT2G18790] [cytoplasm] (s_PHYB_cyt_p) => PHYB[AT2G18790] [cytoplasm] (s_PHYB_cyt_pa)
   modifier: red light
   KEGG map04712
   note:/
510. rx00677 (non-covalent binding): RBC[AT1G67090,AT5G38430,ATCG00490] [cytoplasm] (s_RBC_cyt_p) + VPg [cytoplasm] (s_VPg_cyt_p) => RBCL|VPg
   note:To gain insights about the interaction between potyviral NIa and the host cell during infection, we constructed Tobacco etch virus (TEV, genus Potyvirus) infectious clones in which the VPg or the NIaPro domains of NIa were tagged with the affinity polypeptide Twin-Strep-tag and identified the host proteins targeted by the viral proteins by affinity purification followed by mass spectrometry analysis (AP-MS).
511. rx00283 (non-covalent binding): GID[AT3G05120,AT3G63010,AT4G24210,AT5G27320,LOC_OS02G36974,LOC_OS05G33730] + GA => GA|GID1
512. rx00838 (non-covalent binding): ABI4[AT2G40220] [cytoplasm] (s_ABI4_cyt_p) + DELLA[AT1G14920,AT1G66350,AT2G01570,AT3G03450,AT5G17490] [cytoplasm] => ABI4|RGL2 [cytoplasm] (s_ABI4RGL2_cyt_c)
   note:RGL2 specifically interacts with ABI4, but not ABI3 and ABI5
513. rx00678 (non-covalent binding): PSBP1[AT1G06680] + VPg [cytoplasm] (s_VPg_cyt_p) => PSBP1|VPg
   note:To gain insights about the interaction between potyviral NIa and the host cell during infection, we constructed Tobacco etch virus (TEV, genus Potyvirus) infectious clones in which the VPg or the NIaPro domains of NIa were tagged with the affinity polypeptide Twin-Strep-tag and identified the host proteins targeted by the viral proteins by affinity purification followed by mass spectrometry analysis (AP-MS).
514. rx00839: PIF3,4[AT1G09530,SOTUB07G016670.1.1] [cytoplasm] (s_PIF34_cyt_pa) => PIF3,4[AT1G09530,SOTUB07G016670.1.1] [cytoplasm] (s_PIF34_cyt_p)
   modifier: PHYA[AT1G09570] [cytoplasm] (s_PHYA_cyt_pa)
   KEGG map04712
   note:/
515. rx00840: PIF3,4[AT1G09530,SOTUB07G016670.1.1] [cytoplasm] (s_PIF34_cyt_pa) => PIF3,4[AT1G09530,SOTUB07G016670.1.1] [cytoplasm] (s_PIF34_cyt_p)
   modifier: PHYB[AT2G18790] [cytoplasm] (s_PHYB_cyt_pa)
   KEGG map04712
   note:/
516. rx00514 (biochemical reaction): Glu + IsoChor [cytoplasm] => IsoChor-9-Glu
   modifier: PBS3[AT5G13320] [cytoplasm] (s_PBS3_cyt_pa)
   note:PBS3, a GH3 acyl adenylase-family enzyme important for SA accumulation, catalyzes ATP- and Mg2+-dependent conjugation of L-glutamate primarily to the 8-carboxyl of isochorismate and yields the key SA biosynthetic intermediate, isochorismoyl-glutamate A
517. rx00841: HY5[AT5G11260] [cytoplasm] (s_HY5_cyt_p) => HY5[AT5G11260] [cytoplasm] (s_HY5_cyt_pa)
   modifier: red light
   KEGG map04712
   note:/
518. rx00679 (non-covalent binding): VPg [cytoplasm] (s_VPg_cyt_p) + RCA[AT2G39730] => RCA|VPg
   note:To gain insights about the interaction between potyviral NIa and the host cell during infection, we constructed Tobacco etch virus (TEV, genus Potyvirus) infectious clones in which the VPg or the NIaPro domains of NIa were tagged with the affinity polypeptide Twin-Strep-tag and identified the host proteins targeted by the viral proteins by affinity purification followed by mass spectrometry analysis (AP-MS).
519. rx00842: (nothing) => DELLA[AT1G14920,AT1G66350,AT2G01570,AT3G03450,AT5G17490] [cytoplasm]
   modifier: ABI4[AT2G40220] [cytoplasm] (s_ABI4_cyt_pa)
   note:ABI4 promotes RGL2 transcription by directly binding to its promoter
520. rx00843: (nothing) => ABI5[AT2G36270]
   modifier: ABI4|RGL2 [cytoplasm] (s_ABI4RGL2_cyt_ca)
   note:These results demonstrated that ABI4 and RGL2 additively activated the expression of ABI5 and RGL2.
521. rx00680 (non-covalent binding): VPg [cytoplasm] (s_VPg_cyt_p) + MED37E[AT5G02500] => MED37E|VPg
   note:To gain insights about the interaction between potyviral NIa and the host cell during infection, we constructed Tobacco etch virus (TEV, genus Potyvirus) infectious clones in which the VPg or the NIaPro domains of NIa were tagged with the affinity polypeptide Twin-Strep-tag and identified the host proteins targeted by the viral proteins by affinity purification followed by mass spectrometry analysis (AP-MS).
522. rx00844: (nothing) => DELLA[AT1G14920,AT1G66350,AT2G01570,AT3G03450,AT5G17490] [cytoplasm]
   modifier: ABI4|RGL2 [cytoplasm] (s_ABI4RGL2_cyt_ca)
   note:These results demonstrated that ABI4 and RGL2 additively activated the expression of ABI5 and RGL2.
523. rx00845: (nothing) => ABI5[AT2G36270]
   modifier: ABI4[AT2G40220] [cytoplasm] (s_ABI4_cyt_pa)
   note:A previous study had demonstrated that the transcription factor ABI4 directly enhanced ABI5 expression (Bossi et al., 2009).
524. rx00289 (non-covalent binding): GA|GID1 + SLR1[LOC_OS06G03710] => GA|GID1|SLR1
525. rx00846 (non-covalent binding): HY5[AT5G11260] [cytoplasm] (s_HY5_cyt_p) + ABI5[AT2G36270] => ABI5|HY5 [cytoplasm] (s_ABI5HY5_cyt_c)
   note:ABI5 and HY5 physically interacts in Planta
526. rx00681 (non-covalent binding): IPP2[AT3G02780] + VPg [cytoplasm] (s_VPg_cyt_p) => IPP2|VPg
   note:To gain insights about the interaction between potyviral NIa and the host cell during infection, we constructed Tobacco etch virus (TEV, genus Potyvirus) infectious clones in which the VPg or the NIaPro domains of NIa were tagged with the affinity polypeptide Twin-Strep-tag and identified the host proteins targeted by the viral proteins by affinity purification followed by mass spectrometry analysis (AP-MS).
527. rx00847: (nothing) => ABI5[AT2G36270]
   modifier: ABI5|HY5 [cytoplasm] (s_ABI5HY5_cyt_ca)
   note:HY5 and ABI5 interacts together to bind ABI5 promoter
528. rx00848: (nothing) => NAC072[AT4G27410] [cytoplasm]
   modifier: AREB/ABF[AT1G45249,AT1G49720,AT3G19290,AT4G34000] [cytoplasm] (s_AREBABF_cyt_pa)
   note:Promoter fragments of the NAC072, NAC019, and NAC055 genes contain ABRE motifs, and was bound either ABF3 or ABF4 according to yeast one-hybrid assays
529. rx00849: (nothing) => NAC072[AT4G27410] [cytoplasm]
   modifier: AREB/ABF[AT1G45249,AT1G49720,AT3G19290,AT4G34000] [cytoplasm] (s_AREBABF_cyt_pa)
   note:Promoter fragments of the NAC072, NAC019, and NAC055 genes contain ABRE motifs, and was bound either ABF3 or ABF4 according to yeast one-hybrid assays